Organism: Methanopyrus kandleri (strain AV19 / DSM 6324 / JCM 9639 / NBRC 100938)

Sub-pathway: 2-oxobutanoate from pyruvate
Step 1 of 3: Putative (R)-citramalate synthase CimA, gene cimA (MK0275), UniProt Q8TYM1, EC 2.3.3.21
  pyruvate + acetyl-CoA + H2O = (3R)-citramalate + CoA + H(+) [RHEA:19045]

Sub-pathway: L-isoleucine from 2-oxobutanoate
Step 2 of 4: Ketol-acid reductoisomerase (NADP(+)), gene ilvC (MK0832), UniProt Q8TX44, EC 1.1.1.86
  (2R)-2,3-dihydroxy-3-methylbutanoate + NADP(+) = (2S)-2-acetolactate + NADPH + H(+) [RHEA:22068]
  (2R,3R)-2,3-dihydroxy-3-methylpentanoate + NADP(+) = (S)-2-ethyl-2-hydroxy-3-oxobutanoate + NADPH + H(+) [RHEA:13493]
  Cofactors: Mg(2+)
  Function: Involved in the biosynthesis of branched-chain amino acids (BCAA). Catalyzes an alkyl-migration followed by a ketol-acid reduction of (S)-2-acetolactate (S2AL) to yield (R)-2,3-dihydroxy-isovalerate. In the isomerase reaction, S2AL is rearranged via a Mg-dependent methyl migration to produce 3-hydroxy-3-methyl-2-ketobutyrate (HMKB). In the reductase reaction, this 2-ketoacid undergoes a metal-dependent reduction by NADPH to yield (R)-2,3-dihydroxy-isovalerate.
  Evidence for the pathway: by sequence model
Step 3 of 4: Dihydroxy-acid dehydratase, gene ilvD (MK1197), UniProt Q8TW40, EC 4.2.1.9
  (2R)-2,3-dihydroxy-3-methylbutanoate => 3-methyl-2-oxobutanoate + H2O [RHEA:24809]
  (2R,3R)-2,3-dihydroxy-3-methylpentanoate => (S)-3-methyl-2-oxopentanoate + H2O [RHEA:27694]
  Cofactors: [2Fe-2S] cluster, Mg(2+)
  Evidence for the pathway: by sequence model

Pathway: L-isoleucine biosynthesis (amino-acid biosynthesis) in Methanopyrus kandleri (strain AV19 / DSM 6324 / JCM 9639 / NBRC 100938).
